Glycan: (GlcNAc)1 (Man)6
KEGG glycan G00469

[Properties]
- Mass: 1194.1
- Composition: (GlcNAc)1 (Man)6

[Cross-references]
- CCSD
- :
- 1435
- 2768
- 2775
- 2776
- 3088
- 3820
- 4315
- 4320
- 4321
- 4346
- 4834
- 6696
- 8660
- 9205
- 10227
- 10995
- 12121
- 13854
- 14279
- 15320
- 15613
- 15618
- 16535
- 17977
- 20423
- 21987
- 24129
- 28997
- 32830
- 37932
- 38462
- 41783
- 47141
- GlyTouCan:
- G29138OW
- JCGGDB:
- JCGG-STR008092

[References]
- Spellman MW et al. Carbohydrate structures of human tissue plasminogen activator expressed in Chinese hamster ovary cells. J Biol Chem 264:14100-11 (1989) PMID:2503511
